EC 2.7.1.45: 2-dehydro-3-deoxygluconokinase

Reaction catalysed:
- 2-dehydro-3-deoxy-D-gluconate + ATP = 2-dehydro-3-deoxy-6-phospho-D-gluconate + ADP + H(+)
Other names: 2-keto-3-deoxygluconokinase; 3-deoxy-2-oxo-D-gluconate kinase; KDG kinase
Comments:
- The enzyme shows no activity with 2-dehydro-3-deoxy-D-galactonate. cf. EC 2.7.1.178.
Class: Transferases (EC 2.-.-.-) > Transferring phosphorus-containing groups (EC 2.7.-.-) > Phosphotransferases with an alcohol group as acceptor (EC 2.7.1.-)
Rhea reactions: 2-dehydro-3-deoxy-D-gluconate + ATP = 2-dehydro-3-deoxy-6-phospho-D-gluconate + ADP + H(+) (RHEA:14797)
Cofactors recorded on its proteins: a divalent metal cation (1)
Pathways recorded on its proteins:
- Carbohydrate acid metabolism; 2-dehydro-3-deoxy-D-gluconate degradation; D-glyceraldehyde 3-phosphate and pyruvate from 2-dehydro-3-deoxy-D-gluconate (8)

Swiss-Prot proteins (10 in 10 organisms):
- Bacillus subtilis (strain 168): kdgK (P50845)
- Dickeya dadantii (strain 3937) (Erwinia chrysanthemi (strain 3937)): kdgK (P45416)
- Escherichia coli (strain ATCC 9637 / CCM 2024 / DSM 1116 / LMG 11080 / NBRC 13500 / NCIMB 8666 / NRRL B-766 / W): kdgK (E0J5J4)
- Escherichia coli (strain K12): kdgK (P37647)
- Haemophilus influenzae (strain ATCC 51907 / DSM 11121 / KW20 / Rd): kdgK (P44482)
- Pseudoalteromonas atlantica (strain T6c / ATCC BAA-1087): Patl_1969 (Q15UF1)
- Sulfurisphaera tokodaii (strain DSM 16993 / JCM 10545 / NBRC 100140 / 7) (Sulfolobus tokodaii): kdgK (Q96XN9)
- Thermoplasma acidophilum (strain ATCC 25905 / DSM 1728 / JCM 9062 / NBRC 15155 / AMRC-C165): kdgK (Q9HLV3)
- Thermoproteus tenax: kdgK (Q704D0)
- Thermus thermophilus (strain ATCC 27634 / DSM 579 / HB8): kdgK (Q53W83)
